MNXR167812: Alpha-Methylacyl Coenzyme A Racemase

Reaction: (2S)-pristanoyl-CoA = (2R)-pristanoyl-CoA
Mass and charge balanced.

The same reaction in each source database:
- BiGG RE2759X (Alpha-Methylacyl Coenzyme A Racemase): (2R)-pristanoyl-CoA = (2S)-Pristanoyl Coenzyme A
- Rhea 40447: (2R)-pristanoyl-CoA = (2S)-pristanoyl-CoA
- VMH RE2759X: (2S)-pristanoyl-CoA => (2R)-pristanoyl-CoA
